Reno1 (MGI:MGI:1923627)
GO-CAM causal activity model. Organism: Mus musculus.

Annotated activities:
- Reno1 acts causally upstream of or within neuron differentiation [mutant phenotype: PMID 32969152]
- Reno1 acts causally upstream of or within positive regulation of transcription by RNA polymerase II [mutant phenotype: PMID 32969152]
- Reno1 acts causally upstream of or within chromatin organization [mutant phenotype: PMID 32969152]
Other statements:
- Reno1 (located in nucleus (part of embryonic stem cell)) [direct assay: PMID 32969152]
- Reno1 (located in nucleus (part of motor neuron)) [direct assay: PMID 32969152]